Regulon: L13_leader regulon
Species: Streptococcus gallolyticus UCN34
Database: RegPrecise 3
Biological process: Ribosome biogenesis
Regulator family: RF00555
Regulog: L13_leader - Streptococcaceae
Regulator type: RNA regulatory element
Size: 2 genes in 1 operons
Method: comparative genomics reconstruction; positions are relative to the first gene's start codon

Regulated operons:
- rplM-rpsI. Element: GTATTGTTTACCCCA... at -102 (score 54.9). Genes: rplM (GALLO_0233): LSU ribosomal protein L13p (L13Ae); rpsI (GALLO_0234): SSU ribosomal protein S9p (S16e).
